Regulog: CitR - Bacillales
Species: Bacillales
Database: RegPrecise 3
Biological process: Citrate metabolism
Regulator family: LysR
Regulator type: Transcription factor
Regulation mode: repressor
Genomes: Bacillus clausii KSM-K16 (2 genes); Bacillus subtilis subsp. subtilis str. 168 (2 genes); Bacillus licheniformis DSM 13 (2 genes); Bacillus amyloliquefaciens FZB42 (2 genes)
Most common sites: TGATTAAATATCTTAATCA, TGATTAAGATATTTAATCA, TGATTAATATTTTTAATTA, TAATTAAAAATATTAATCA, TGATTAATTTTATTAATCA, TGATTAATAAAATTAATCA

Regulated gene orthologs, most conserved first:
- citA (Citrate synthase (si) (EC 2.3.3.1)): 4 of 4 genomes (ABC4043, BSU09440, BLi01010, RBAM_009700)
- citR (Transcriptional regulator of citrate synthase, LysR family): 4 of 4 genomes (ABC4042, BSU09430, BLi01009, RBAM_009690)
